Organism: Thiobacillus denitrificans (strain ATCC 25259 / T1)

Sub-pathway: riboflavin from 2-hydroxy-3-oxobutyl phosphate and 5-amino-6-(D-ribitylamino)uracil
Step 1 of 2: 6,7-dimethyl-8-ribityllumazine synthase, gene ribH (Tbd_2191), UniProt Q3SGU9, EC 2.5.1.78
  (2S)-2-hydroxy-3-oxobutyl phosphate + 5-amino-6-(D-ribitylamino)uracil = 6,7-dimethyl-8-(1-D-ribityl)lumazine + phosphate + 2 H2O + H(+) [RHEA:26152]
  Function: Catalyzes the formation of 6,7-dimethyl-8-ribityllumazine by condensation of 5-amino-6-(D-ribitylamino)uracil with 3,4-dihydroxy-2-butanone 4-phosphate. This is the penultimate step in the biosynthesis of riboflavin.
  Evidence for the pathway: by sequence model

Pathway: riboflavin biosynthesis (cofactor biosynthesis) in Thiobacillus denitrificans (strain ATCC 25259 / T1).
